hsa-miR-133a-3p
Homo sapiens, miRTarBase

Content: experimentally tested microRNA to target interactions; genes are those of the organism named

Repressed targets with strong evidence (48):
- AFTPH (aftiphilin): Luciferase reporter assay, qRT-PCR, Western blot; PMID 25112884
- ANXA2 (annexin A2): In situ hybridization, Microarray, qRT-PCR, Luciferase reporter assay, Western blot (site TACAGTATGGTTGCCCCTATCCAAG); PMID 24715690
- ARPC5 (actin related protein 2/3 complex subunit 5): Luciferase reporter assay, Microarray, qRT-PCR, Western blot (site AAUUGCUGGUACAAA--GACCAAAA); PMID 22378351
- BCL2L1 (BCL2 like 1): Luciferase reporter assay, Western blot (site AUGACCAUACUGAGGGACCAAC); ChIP-seq, Luciferase reporter assay, qRT-PCR, Western blot (site 5'CAUGACCAUACUGAGGGACCAAC3'); PMID 23756231, 26276722
- CACNA1C (calcium voltage-gated channel subunit alpha1 C): Luciferase reporter assay, Western blot (site UCAUUCAUUUCUGUUGGGACCAG); PMID 19136465
- CASP9 (caspase 9): Luciferase reporter assay (site GGAACAUCUUCAAUGGGACCAG, GGAGCUGGCGCAGCAGGACCAC); Luciferase reporter assay, Other, qRT-PCR; PMID 17715156, 21914820
- CCN2 (cellular communication network factor 2): Immunohistochemistry, Luciferase reporter assay, qRT-PCR, Western blot; PMID 25451078
- CDC42 (cell division cycle 42): Luciferase reporter assay, qRT-PCR, Western blot (site GGGUGGGGGUGGGGAGAACACUUAACAACAUGGGGACCAGU); Other, Luciferase reporter assay, qRT-PCR, Western blot; PMID 25152372, 17468766
- CDCA8 (cell division cycle associated 8): Luciferase reporter assay, Western blotting, qRT-PCR; PMID 34117764
- COL1A1 (collagen type I alpha 1 chain): Reporter assay; Reporter assay, westernblotting, qrt-pcr, rna-seq; PMID 21769867, 31511493
- EGFR (epidermal growth factor receptor): Luciferase reporter assay; Luciferase reporter assay, Western blot (site CCAGACUCUUUCGAUACCCAGGACCAA, UCAGCAUUUGGACCAAU); Luciferase reporter assay, qRT-PCR; Flow, Luciferase reporter assay, qRT-PCR, Western blot; Luciferase reporter assay, Western blot (site GAUUAUCAGCAUUUGGACCAAU, UCUUUCGAUACCCAGGACCAAG); Luciferase reporter assay, Western blot, qRT-PCR, Flow (site CUCUUUCGAUACCCAGGACCAAG); PMID 23069713, 22407299, 24816813, 23786162, 26134491, 32764884
- ERBB2 (erb-b2 receptor tyrosine kinase 2): Luciferase reporter assay, qRT-PCR, Western blot; PMID 28109082
- FOXL2 (forkhead box L2): Luciferase reporter assay, Western blot; PMID 25317675
- FSCN1 (fascin actin-bundling protein 1): Luciferase reporter assay, qRT-PCR, Western blot (site CUGGAAGCAGAAAAUGACCAAAU); Luciferase reporter assay (site UGGAUAGCAGAUAAAUGACCAAAU); Luciferase reporter assay, Microarray, qRT-PCR, Western blot, Reporter assay;Western blot;qRT-PCR, Reporter assay (site UGGAAGCAGAAAAUGACCAAAU, uggaagcagaaaaugaccaaau); Luciferase reporter assay, qRT-PCR, Western blot (site 5'CUGGAAGCAGAAAAUGACCAAAU3'); Luciferase reporter assay, qRT-PCR (site AGAAAAUGACCAAAU, AGAAAAUGAAACAAU); PMID 20160723, 22292984, 21351259, 26173501, 25621061
- FTL (ferritin light chain): Immunocytochemistry, Western blot (site AUCCUAACAAGCCUUGGACCAAA); PMID 23969999
- GSTP1 (glutathione S-transferase pi 1): Reporter assay;Microarray; PMID 21396852
- HCN2 (hyperpolarization activated cyclic nucleotide gated potassium and sodium channel 2): Luciferase reporter assay, Western blot (site GCGGGGCCGUCAUCCAGACCAA); qRT-PCR, Luciferase reporter assay, Western blot (site GCGGGGCCGTCATCCAGACCAA); PMID 19136465, 18458081
- HCN4 (hyperpolarization activated cyclic nucleotide gated potassium channel 4): Luciferase reporter assay; PMID 18458081
- IGF1 (insulin like growth factor 1): Luciferase reporter assay (site GGACCAA, GCCTGGT); PMID 26845446
- IGF1R (insulin like growth factor 1 receptor): Luciferase reporter assay, qRT-PCR, Western blot (site UGCAGUCACUUUACUGGACCAAC, UGCAGUCACUUUACUGGGTTCAC); Luciferase reporter assay, qRT-PCR, Western blot (site GCAGUCACUUUACUGGACCAAC, GCAGUCACUUUACUGGUGGAAC); PMID 25780292, 24127040
- KCNH2 (potassium voltage-gated channel subfamily H member 2): Luciferase reporter assay, qRT-PCR, Western blot; PMID 17344217
- KCNQ1 (potassium voltage-gated channel subfamily Q member 1): Luciferase reporter assay, Western blot, 5\'RACE, Real time RT-PCR (site GCCCCAATACCCCATGGACCA, ACAAGGTGACGCAGCTGGACCAG); PMID 17443681
- KDM5C (lysine demethylase 5C): Immunohistochemistry (IHC), Immunoprecipitaion (IP), Luciferase reporter assay, qRT-PCR; PMID 33654410
- LASP1 (LIM and SH3 protein 1): Luciferase reporter assay, qRT-PCR, Western blot, Reporter assay; Luciferase reporter assay, qRT-PCR, Western blot; PMID 20843712, 23968734
- LDLRAP1 (low density lipoprotein receptor adaptor protein 1): Immunohistochemistry, Luciferase reporter assay, qRT-PCR, Western blot; PMID 28257760
- MCL1 (MCL1 apoptosis regulator, BCL2 family member): Luciferase reporter assay, Western blot (site GCCAGGAAGGGUUAGGACCAAC); ChIP-seq, Luciferase reporter assay, qRT-PCR, Western blot (site 5'UGCCAGGAAGGGUUAGGACCAAC3'); PMID 23756231, 26276722
- MEG3 (maternally expressed 3): qRT-PCR, Western blot; PMID 28320084
- MMP14 (matrix metallopeptidase 14): Luciferase reporter assay, qRT-PCR, Western blot (site AGAGGGGGCAGGAGGGGACCAAA, AGAGGGGGCAGGAGGGCUGGUAA); PMID 23783274
- MSN (moesin): qRT-PCR, Western blot (site UUUAAUGUAGCCAUGGGACCAAA); PMID 22266319
- NGFR (nerve growth factor receptor): Luciferase reporter assay; PMID 27933650
- NR2C2 (nuclear receptor subfamily 2 group C member 2): Luciferase reporter assay; PMID 27109382
- PDLIM5 (PDZ and LIM domain 5): Luciferase reporter assay, qRT-PCR, Western blot; PMID 23968734
- PNP (purine nucleoside phosphorylase): Luciferase reporter assay, Western blot (site aucuaaaucaccagagaccaaac, aucuaaaucaccagac); Western blot;qRT-PCR;Microarray; PMID 22068816, 21701775
- PPP2CA (protein phosphatase 2 catalytic subunit alpha): Luciferase reporter assay, qRT-PCR, Western blotting; PMID 33501869
- PRDM16 (PR/SET domain 16): Luciferase reporter assay (site GGACCAAA); Luciferase reporter assay (site AATATAAGTATCTGGTGAAGGACCAAAACC); PMID 23395168, 23874225
- PTBP1 (polypyrimidine tract binding protein 1): Immunohistochemistry (IHC), Immunoprecipitaion (IP), Luciferase reporter assay, qRT-PCR; PMID 33654410
- RBPJ (recombination signal binding protein for immunoglobulin kappa J region): Luciferase reporter assay, Western blot; PMID 27904763
- RFFL (ring finger and FYVE like domain containing E3 ubiquitin protein ligase): Luciferase reporter assay, Microarray, qRT-PCR, Western blot (site auugccuaaauccauuuguuucuuuggaccaaaaau); PMID 23723074
- SGMS2 (sphingomyelin synthase 2): In situ hybridization, Microarray, qRT-PCR, Luciferase reporter assay, Western blot (site GGTAAATGAAGAAATGGACCAAA); PMID 24715690
- SNX30 (sorting nexin family member 30): In situ hybridization, Microarray, qRT-PCR, Luciferase reporter assay, Western blot (site GGACCAAU); PMID 24715690
- SOX4 (SRY-box transcription factor 4): Luciferase reporter assay; PMID 26396670
- SP1 (Sp1 transcription factor): Luciferase reporter assay (site UUGGUC); Immunofluorescence, Luciferase reporter assay, Western blot; PMID 22911796, 24613927
- TAGLN2 (transgelin 2): Immunohistochemistry, Luciferase reporter assay, qRT-PCR, Western blot; Luciferase reporter assay, Reporter assay;Western blot;qRT-PCR; Western blot;qRT-PCR;Microarray; PMID 21304530, 21745735, 21701775
- TGFB1 (transforming growth factor beta 1): Luciferase reporter assay, Western blotting, RNA-seq, Immunofluorescence, qRT-PCR; PMID 31511493
- UBA2 (ubiquitin like modifier activating enzyme 2): In situ hybridization, Microarray, qRT-PCR, Luciferase reporter assay, Western blot (site GGACCAA); PMID 24715690
- UCP2 (uncoupling protein 2): Western blot; Other, Western blot; PMID 23988448, 19073597
- VKORC1 (vitamin K epoxide reductase complex subunit 1): Luciferase reporter assay (site uggaccaaaug); PMID 23154637
- ZEB1 (zinc finger E-box binding homeobox 1): Luciferase reporter assay; PMID 26902265

Tested and not found to be a functional target (4):
- RGS3 (regulator of G protein signaling 3): Reporter assay; PMID 21249429
- EGFL7 (EGF like domain multiple 7): Reporter assay; PMID 21249429
- PIK3R2 (phosphoinositide-3-kinase regulatory subunit 2): Reporter assay; PMID 21249429
- VEGFA (vascular endothelial growth factor A): Reporter assay; PMID 21249429

Weak evidence from CLASH, PMID 23622248 (1):
- NR4A2 (nuclear receptor subfamily 4 group A member 2)

Weak evidence from HITS-CLIP, PMID 19536157 (6):
PIGR NFAM1 APOL6 ANGPT4 CMTM4 SFTPB

Weak evidence from HITS-CLIP, PMID 21572407 (1):
- FHIP2A (FHF complex subunit HOOK interacting protein 2A)

Weak evidence from HITS-CLIP, PMID 23313552 (6):
- ABHD18 (abhydrolase domain containing 18)
- MLEC (malectin)
- PER2 (period circadian regulator 2)
- PLEKHG2 (pleckstrin homology and RhoGEF domain containing G2)
- PSMC4 (proteasome 26S subunit, ATPase 4)
- SERPINH1 (serpin family H member 1)

Weak evidence from HITS-CLIP, PMID 23824327 (14):
TMEM59, CHCT1, RBMXL1, ITPKB, CCDC39, FOSL2, ALDOC, CCNI, IP6K1, ZMAT4, PDE1A, TXNRD3, RNF168, TRIM71

Weak evidence from HITS-CLIP, PMID 24906430 (1):
- NCDN (neurochondrin)

Weak evidence from HITS-CLIP, PMID 27418678 (4):
HAPLN1, PIAS2, POU2F2, SEPTIN6

Weak evidence from Immunoblot, qRT-PCR, PMID 19378336 (1):
KRT7

Weak evidence from Immunohistochemistry, PMID 18464261 (1):
PKM

Weak evidence from Microarray, PMID 21396852 (14):
- ARL6IP1 (ARL6 interacting reticulophagy regulator 1)
- BCAN (brevican)
- CERS2 (ceramide synthase 2)
- CNN2 (calponin 2)
- DYNLT2B (dynein light chain Tctex-type 2B)
- FAM120C (family with sequence similarity 120 member C)
- FBN1 (fibrillin 1)
- PLEKHA3 (pleckstrin homology domain containing A3)
- PRELID1 (PRELI domain containing 1)
- RFT1 (RFT1 glycolipid translocator homolog)
- SEC61B (SEC61 translocon subunit beta)
- SENP1 (SUMO specific peptidase 1)
- SMIM14 (small integral membrane protein 14)
- TPM1 (tropomyosin 1)

Weak evidence from PAR-CLIP, PMID 20371350 (4):
- ZFP28 (ZFP28 zinc finger protein)
- C11orf24 (chromosome 11 open reading frame 24)
- PTMA (prothymosin alpha)
- SUPT16H (SPT16 homolog, facilitates chromatin remodeling subunit)

Weak evidence from PAR-CLIP, PMID 21572407 (6):
IBA57 SYAP1 UGT2B10 CDK5R1 PSMG1 ATP13A3

Weak evidence from PAR-CLIP, PMID 22012620 (7):
MYPN, DCAKD, RNF103-CHMP3, ZBTB37, SNX33, THBS2, CHMP3

Weak evidence from PAR-CLIP, PMID 23446348 (4):
H2AC20, MC2R, SESN3, RHOQ

Weak evidence from PAR-CLIP, PMID 23592263 (7):
BCL3 CDKN1A EFHD2 EMID1 PACS2 PRRT2 SESN2

Weak evidence from PAR-CLIP, PMID 26701625 (3):
- TPM3 (tropomyosin 3)
- ZNF704 (zinc finger protein 704)
- KPNA6 (karyopherin subunit alpha 6)

Weak evidence from PAR-CLIP, PMID 27292025 (4):
- ANGEL2 (angel homolog 2)
- PRXL2B (peroxiredoxin like 2B)
- RAB5C (RAB5C, member RAS oncogene family)
- ZNF394 (zinc finger protein 394)
